Olfr559 (MGI:MGI:3030393)
Organism: Mus musculus
Type: Gene Ontology causal activity model

Annotated activities:
- Or51a25 acts causally upstream of or within sensory perception of smell [sequence alignment: PMID 14611657]
- Or51a25 acts causally upstream of or within G protein-coupled receptor signaling pathway [sequence alignment: PMID 14611657]
- Or51a25 has olfactory receptor activity [sequence alignment: PMID 14611657]
Other statements:
- Or51a25 (located in membrane) [sequence alignment: PMID 14611657]